CAV3: pathway-derived functional interactions
Reactome functional interaction network. Organism: Homo sapiens.

- CAV3 is acted on by [expression control] EP300.
- CAV3 is functionally linked, without direction, to [same complex, shared input] ANXA1, ANXA2, ANXA6, DYSF, PDGFRA, TRIM72.